SynGO synapse annotation of Grm7
Organism: Rattus norvegicus
Type: Gene Ontology causal activity model
Rationale: An antibody against mGluR7a (G71) was used to localize mGluR7a in the rat hippocampus. Slices of rat brain were processed for immunogold EM and mGluR7a was found to localize to the presynape of perforant path CA1, CA3 and DG neurons and mossy fibers. Both symmetric and asymmetric synapses were observed 20/11/2017 Pim - Based on the known transmembrane topology of the protein, the "integral component of ... membrane" term was chosen.. Experimental description: Wistar, materials & methods
Gene products: Grm7

Annotated activities:
1. activity of Grm7 [PMID 9295396]
   occurs in: presynaptic active zone membrane (part of glutamatergic synapse (part of hippocampal formation)) [PMID 9295396]

2. activity of Grm7 [PMID 9295396]
   occurs in: presynaptic active zone membrane (part of GABA-ergic synapse (part of hippocampal formation)) [PMID 9295396]